Compound: 1,2,3,4-Tetragalloyl-alpha-D-glucose
KEGG compound C10243

Properties
  Formula: C34H28O22
  Exact mass: 788.1072
  Mol weight: 788.57

Classification
  Phytochemical compounds > Others > Tannins and galloyl derivatives > Ellagitannins

Cross-references
  CAS: 132023-50-8
  PubChem: 12429
  KNApSAcK: C00002940
  NIKKAJI: J341.567H
